A compound

## Properties
  Formula: C5H8N2O5
  Exact mass: 176.0433
  Mol weight: 176.13

## Reactions
  Oxalyl-CoA + L-2,3-Diaminopropanoate <=> CoA + this compound (R04211, EC 2.3.1.58)

Name of this compound: 3-(Carboxycarbonylamino)-L-alanine
KEGG compound C04209
Also called: N3-Oxalyl-L-2,3-diaminopropanoate; L-alpha-Amino-beta-oxalylaminopropionic acid; beta-ODAP

## Cross-references
  CAS: 5302-45-4
  PubChem: 6882
  KNApSAcK: C00001339
  NIKKAJI: J356.641B
